Automatic matches of the figure's words to Homo sapiens gene names (unchecked): MMP9, ARG1, CD4, EGF, CXCR1, IRS1, CXCR2

Caption: The pro-tumour activities of neutrophils.a) Neutrophils can express ligands of immune checkpoints expressed on T cells, such as PD-L1. In response to TGFβ, neutrophils produce Arg1, leading to T cell dysfunction and suppression of the T cell-mediated anti-tumour response. b) Neutrophil-derived mediators, such as Bv8, MMP9, S100A8, S100A9, and NETs play an important role in the formation of metastasis through different mechanisms, such as tumour angiogenesis or entrapment and migration of circulating cancer cells. c) Neutrophil-derived ROS sustain DNA damage and genetic instability in epithelial cells; d) Neutrophils elastase (NE) and neutrophil-derived growth factors (i.e. EGF, HGF, PDGF) sustain the proliferation of tumour cells. e) Tumour cells drive the production of IL-1β in macrophages, which in turn activates the expression of IL-17 in γδ T cell, leading to the activation of the IL-17/G-CSF pathway and the recruitment of immunosuppressive neutrophils in the pre-metastatic lungs.
Paper: The complexity of neutrophils in health and disease: Focus on cancer. Silvia Carnevale, et al. Semin Immunol. 2020 Apr;48:101409-101409. PMC7500440, F1
Pathway figure: Pro-tumour activities of neutrophils.a) Neutrophils can express ligands of immune checkpoints expressed on T cells, such as PD-L1
